Organism: Bacillus thuringiensis (strain Al Hakam)

Member: 7-cyano-7-deazaguanine synthase, gene queC (BALH_1202), UniProt A0RBG1, EC 6.3.4.20
  7-carboxy-7-carbaguanine + NH4(+) + 2 ATP => 7-cyano-7-carbaguanine + 2 AMP + 2 diphosphate + 2 H(+) [RHEA:27982]
  7-carboxy-7-carbaguanine + ATP + H(+) => 7-carboxyadenylyl-7-carbaguanine + diphosphate [RHEA:85175]
  7-carboxyadenylyl-7-carbaguanine + NH4(+) => 7-amido-7-carbaguanine + AMP + 2 H(+) [RHEA:85179]
  7-amido-7-carbaguanine + ATP => 7-iminomethyladenylyl-7-carbaguanine + diphosphate [RHEA:85183]
  7-iminomethyladenylyl-7-carbaguanine => 7-cyano-7-carbaguanine + AMP + H(+) [RHEA:85187]
  Cofactors: Zn(2+)
  Evidence for the pathway: by sequence model

Pathway: 7-cyano-7-deazaguanine biosynthesis (purine metabolism) in Bacillus thuringiensis (strain Al Hakam).
